Pathway figure: Phytosterols: Potential Metabolic Modulators in Neurodegenerative Diseases
Paper: Phytosterols: Potential Metabolic Modulators in Neurodegenerative Diseases. Niti Sharma, et al. Int J Mol Sci. 2021 Nov;22(22):12255. PMC8618769, F1

Caption: A simplified overview of the biosynthetic pathway of the major phytosterols in plants.
